Organism: Saccharomyces cerevisiae S288C
EC: 2.4.1.141
Location: Endoplasmic reticulum
General function: Involved in transferase activity, transferring hexosyl groups
Specific function: Involved in protein N-glycosylation. Essential for the second step of the dolichol-linked oligosaccharide pathway

Pathways
N-Glycan biosynthesis (PW002501); N-Glycan biosynthesis (ec00510)

Metabolites
Uridine 5'-monophosphate; Uridine diphosphate-N-acetylglucosamine; Uridine 5'-diphosphate; hydron; Dolichol phosphate; N-acetyl-D-glucosaminyldiphosphodolichol; (N-Acetylglucosaminyl)2-diphosphodolichol; N-acetyl-α-D-glucosaminyl-diphosphodolichol

Gene Ontology
Function: transferase activity; transferase activity, transferring glycosyl groups; transferase activity, transferring hexosyl groups; binding; carbohydrate binding; catalytic activity
Process: metabolic process; primary metabolic process; carbohydrate metabolic process; lipid metabolic process; cellular lipid metabolic process; lipid modification; lipid glycosylation

References
PMID 9234674, PMID 9169869, PMID 14562095, PMID 14562106, PMID 15615718, PMID 16100110

Protein: UDP-N-acetylglucosamine transferase subunit ALG13 (ALG13, YGL047W, UniProt P53178); also called Asparagine-linked glycosylation protein 13